One subsystem of Ankrah2021 - Genome scale metabolic model of Drosophila gut microbe Acetobacter fabarum (BioModels MODEL2002040002), a genome-scale metabolic model of Acetobacter fabarum: 2 reactions and 3 genes.

- CDP + Reduced thioredoxin → dCDP + H2O + Oxidized thioredoxin in the cytoplasm. Ribonucleoside-diphosphate reductase (CDP) (EC 1.17.4.1), encoded by HK20_00740 or HK20_00735.
- ADP + dCDP ⇌ ATP + dCMP in the cytoplasm. Cytidylate kinase (dCMP) (EC 2.7.4.14), encoded by HK20_07055.

Genes: HK20_00740, HK20_00735, HK20_07055

Subsystem: Pyrimidine metabolism (deoxyribonucleotide phosphorylation)